Curated chemical-gene interactions, Comparative Toxicogenomics Database
Organism: Danio rerio

Interactions in context:
- the compound inhibits the reaction [bisphenol A results in decreased activity of ACHE protein] (PMID 39216304)
- [the compound co-treated with bisphenol A] results in increased expression of DENND1A mRNA (PMID 39216304)
- [the compound co-treated with bisphenol A] results in increased expression of IL1B mRNA (PMID 39216304)
- [the compound co-treated with bisphenol A] results in increased expression of TNFB mRNA (PMID 39216304)
- [the compound co-treated with bisphenol A] results in increased expression of TOX3 mRNA (PMID 39216304)

Effects on cell and tissue processes:
- the compound results in increased chemosensory behavior (PMID 29499247)
- the compound affects the reaction [[bisphenol A affects female gonad development] which affects ovarian follicle atresia], in Ovary (PMID 39216304)
- the compound inhibits the reaction [[bisphenol A affects swimming behavior] which affects locomotion involved in locomotory behavior] (PMID 39216304)
- the compound results in increased positive regulation of locomotion involved in locomotory behavior (PMID 29499247)
- the compound inhibits the reaction [bisphenol A results in decreased superoxide dismutase activity], in Ovary (PMID 39216304)

Compound: Luteolin (MeSH D047311)
